Candidate Homo sapiens genes, from OCR of the figure and alias matching: TF, EBF2, EBF1, BIN2

Caption: Plant hormone signaling pathways and related DEGs. The heatmap shows the log2FC of the differentially expressed genes (DEGs) between the zigzag and upright bulked groups
Paper: Bulked Segregant RNA-Seq Reveals Different Gene Expression Patterns and Mutant Genes Associated with the Zigzag Pattern of Tea Plants (Camellia sinensis). Yuan-Yuan Ye, et al. Int J Mol Sci. 2024 Apr;25(8). PMC11049935, F5
Pathway figure: Plant hormone signaling pathways and related DEGs
